transcriptional regulator ERG
KEGG ortholog K09435
Symbol: ERG

Pathways
Transcriptional misregulation in cancer (map05202)
Prostate cancer (map05215)

Diseases
Prostate cancer (H00024)
Ewing sarcoma (H00035)
Lymphatic malformation (H00535)

Functional classification
KEGG Orthology (KO) > Brite Hierarchies > Protein families: genetic information processing > Transcription factors
Transcription factors > Eukaryotic type > Helix-turn-helix > Tryptophan clusters Ets-type

Genes in model organisms
Homo sapiens (human): ERG
Mus musculus (house mouse): Erg
Rattus norvegicus (rat): Erg
Danio rerio (zebrafish): erg

References
Narod SA et al. Fusion in the ETS gene family and prostate cancer. Br J Cancer 99:847-51 (2008) doi:10.1038/sj.bjc.6604558
